# CD63
Type: protein
Organism: Homo sapiens
Identifier: P08962
Protein name: CD63 antigen

Curated causal relations that act on it:
TFE3 (Transcription factor E3) increases the expression of CD63 by transcriptional regulation (indirect).
  Evidence (PMID 24448649): Overexpression of TFE3 in ARPE-19 cells increased the mRNA abundance of 16 of the 17 genes tested, including those encoding several subunits of the v-ATPase (ATP6V0B1, ATP6V0D1, ATP6V0D2, and ATP6V1C1), lysosomal transmembrane proteins (CD63, CLCN7, CLCN3, LAMP1, and MCOLN1), and lysosomal hydrolases (GAA, GBA, GLA, CTSA, CTSD, CTSF, CTSS, and HEXA) (Fig. 5A). Western blotting confirmed the increase in several lysosomal proteins including LAMP1, RagC (encoded by RRAGC), cathepsin D (encoded by CTSD), and ATP6V1C1 in TFE3-overexpressing cells (fig. S5A).